KDM5B (lysine (K)-specific demethylase 5B)
Signalling relations curated in SPIKE. Organism: Homo sapiens.

Upstream: PARP1 inhibits (-) KDM5B by physical interaction [Krishnakumar 2010, PMID 20832725]
Downstream: KDM5B inhibits (-) H3 by demethylation, acting on H3C7 [Shi 2007, PMID 17909537]
Downstream: KDM5B activates (+) the regulation of H3K4-unmet by H3K4-met by demethylation, acting on H3K4-met [Shi 2007, PMID 17909537]
Interacts with: MYC (IP) [PMID 17311883]